EC 1.1.1.267: 1-deoxy-D-xylulose-5-phosphate reductoisomerase (BRENDA) (part 2 of 7)
Reaction: 2-C-methyl-D-erythritol 4-phosphate + NADP+ = 1-deoxy-D-xylulose 5-phosphate + NADPH + H+
IC50 in Escherichia coli: 0.253 mM for (2R,3S)-4-amino-2,3-dihydroxy-4-oxobutyl dihydrogen phosphate (IC50: 0.253 mM) [Walker 2005]; 0.31 mM for (2R,3R)-2,3,4-trihydroxybutyl dihydrogen phosphate (IC50: 0.310 mM) [Walker 2005]; 0.551 mM for (2S,3R)-2,3-dihydroxy-4-phosphonooxybutyric acid (IC50: 0.551 mM) [Walker 2005]; 1.024 mM for (2S,3R)-methyl 2,3-dihydroxy-4-phosphonooxybutyrate (IC50: 1.024 mM) [Walker 2005]; 5 mM for (2R,3S)-2,3-dihydroxy-4-(hydroxyamino)-4-oxobutyl dihydrogen phosphate (very weak inhibitor, IC50: 5 mM, above) [Walker 2005]; 5 mM for (2R,3R)-4-amino-2,3-dihydroxybutyl dihydrogen phosphate (very weak inhibitor, IC50: 5 mM, above) [Walker 2005]; 0.000035 mM for fosmidomycin (pH 7.5, 30°C) [Ortmann 2007]; 0.000035 mM for FR900098 (pH 7.5, 30°C) [Ortmann 2007]; 0.0013 mM for (3-(hydroxy[(pentafluorophenyl)carbonyl]amino)propyl)phosphonic acid (pH 7.5, 30°C) [Ortmann 2007]; 0.0051 mM for (3-[hydroxy(6-phenylhexanoyl)amino]propyl)phosphonic acid (pH 7.5, 30°C) [Ortmann 2007]; 0.0054 mM for (3-[hydroxy(5-oxohexanoyl)amino]propyl)phosphonic acid (pH 7.5, 30°C) [Ortmann 2007]; 0.0056 mM for (3-[hydroxy(hexadecanoyl)amino]propyl)phosphonic acid (pH 7.5, 30°C) [Ortmann 2007]; 0.00005 mM for fosmidomycin [Giessmann 2008]; 0.000051 mM for FR-900098 [Giessmann 2008]; 0.001 mM for 3-(hydroxy([(4-phenoxybutanoyl)amino]acetyl)amino)propylphosphonic acid [Giessmann 2008]; 0.0051 mM for 3-[hydroxy(([3-(trifluoromethoxy)benzoyl]amino)acetyl)amino]propylphosphonic acid [Giessmann 2008]; 0.0071 mM for 3-[([(cyclopropylcarbonyl)amino]acetyl)(hydroxy)amino]propylphosphonic acid [Giessmann 2008]; 0.012 mM for 3-(hydroxy([(3-methylbutanoyl)amino]acetyl)amino)propylphosphonic acid [Giessmann 2008]; 0.014 mM for 3-[(([(3,4-dimethoxyphenyl)acetyl]amino)acetyl)(hydroxy)amino]propylphosphonic acid [Giessmann 2008]; 0.017 mM for 3-[hydroxy(([4-(1H-indol-3-yl)butanoyl]amino)acetyl)amino]propylphosphonic acid [Giessmann 2008]; 0.019 mM for 3-(hydroxy([(4-phenylbutanoyl)amino]acetyl)amino)propylphosphonic acid [Giessmann 2008]; 0.02 mM for 3-(hydroxy([(2-phenylbutanoyl)amino]acetyl)amino)propylphosphonic acid [Giessmann 2008]; 0.03 mM for (3S,4R)-3,4-dihydroxy-4-methyl-5-oxohexylphosphonic acid [Giessmann 2008]; 0.03 mM for 3-([4-(1H-indol-3-yl)butanoyl]amino)propylphosphonic acid [Giessmann 2008]; 0.03 mM for 3-([3-(1H-indol-3-yl)propanoyl]amino)propylphosphonic acid [Giessmann 2008]; 0.03 mM for 3-([(1H-indol-3-yl)acetyl]amino)propylphosphonic acid [Giessmann 2008]; 0.03 mM for 3-([2-(methoxycarbonyl)benzoyl]amino)propylphosphonic acid [Giessmann 2008]
IC50 in Escherichia coli: 0.03 mM for 3-[(2-hydroxybenzoyl)amino]propylphosphonic acid [Giessmann 2008]; 0.03 mM for 3-[(3,4-diethoxybenzoyl)amino]propylphosphonic acid [Giessmann 2008]; 0.03 mM for 3-[(4-methylpentanoyl)amino]propylphosphonic acid [Giessmann 2008]; 0.03 mM for 3-[(4-phenoxybenzoyl)amino]propylphosphonic acid [Giessmann 2008]; 0.03 mM for 3-[(3,4-dimethoxybenzoyl)amino]propylphosphonic acid [Giessmann 2008]; 0.000035 mM for fosmidomycin (at 0.03 mM) [Perruchon 2008]; 0.000035 mM for FR900098 (at 0.03 mM) [Perruchon 2008]; 0.00049 mM for [3-(acetyl(hydroxy)amino)propyl]phosphonic acid monophenethyl ester (at 0.03 mM) [Perruchon 2008]; 0.0016 mM for [3-(acetyl(hydroxy)amino)propyl]phosphonic acid mono(2-naphthalen-2-yl-ethyl) ester (at 0.03 mM) [Perruchon 2008]; 0.0021 mM for [3-(acetyl(hydroxy)amino)propyl]phosphonic acid 3-methylbutyl ester (at 0.03 mM) [Perruchon 2008]; 0.0024 mM for [3-(acetyl(hydroxy)amino)propyl]phosphonic acid mono(2-naphthalen-1-yl-ethyl) ester (at 0.03 mM) [Perruchon 2008]; 0.0039 mM for [3-(acetyl(hydroxy)amino)propyl]phosphonic acid mono-n-butyl ester (at 0.03 mM) [Perruchon 2008]; 0.016 mM for [3-(acetyl(hydroxy)amino)propyl]phosphonic acid mono-n-propyl ester (at 0.03 mM) [Perruchon 2008]; 0.023 mM for [3-(acetyl(hydroxy)amino)propyl]phosphonic monoethyl ester (at 0.03 mM) [Perruchon 2008]; 0.05 mM for [3-(acetyl(hydroxy)amino)propyl]phosphonic acid monomethyl ester (at 0.03 mM) [Perruchon 2008]; 0.0031 mM for [(5Z)-5-(3,4-dihydroxybenzylidene)-4-oxo-2-thioxo-1,3-thiazolidin-3-yl]acetic acid (pH 7.5, 37°C) [Zingle 2014]; 0.0038 mM for 2-[(5Z)-5-(3,4-dihydroxybenzylidene)-4-oxo-2-thioxo-1,3-thiazolidin-3-yl]-N-hydroxyacetamide (pH 7.5, 37°C) [Zingle 2014]; 0.0044 mM for [(5Z)-5-(3,4-dihydroxybenzylidene)-4-oxo-2-thioxo-1,3-thiazolidin-3-yl]acetic acid (presence of 0.01% Triton X-100, pH 7.5, 37°C) [Zingle 2014]; 0.0061 mM for 2-[(5Z)-5-(3,4-dihydroxybenzylidene)-4-oxo-2-thioxo-1,3-thiazolidin-3-yl]-N-hydroxyacetamide (presence of 0.01% Triton X-100, pH 7.5, 37°C) [Zingle 2014]; 0.0275 mM for gallocatechin gallate (pH 7.0, 37°C, recombinant enzyme) [Hui 2017]; 0.2098 mM for epigallocatechin gallate (pH 7.0, 37°C, recombinant enzyme) [Hui 2017]; 0.000004 mM for FR900098 (pH 7.5, 37°C, recombinant His-tagged enzyme) [Munier 2017]; 0.000042 mM for fosmidomycin (pH 7.5, 37°C, recombinant His-tagged enzyme) [Munier 2017]; 0.000046 mM for 3-[hydroxy(methyl)amino]-3-oxopropyl phosphate (pH 7.5, 37°C, recombinant His-tagged enzyme) [Munier 2017]
IC50 in Escherichia coli: 0.000048 mM for [4-[hydroxy(methyl)amino]-4-oxobutyl]phosphonic acid (pH 7.5, 37°C, recombinant His-tagged enzyme) [Munier 2017]; 0.000077 mM for 2-[acetyl(methyl)amino]ethyl phosphate (pH 7.5, 37°C, recombinant His-tagged enzyme) [Munier 2017]; 0.00017 mM for [4-(hydroxyamino)-4-oxobutyl]phosphonic acid (pH 7.5, 37°C, recombinant His-tagged enzyme) [Munier 2017]; 0.000342 mM for fosfoxacin (pH 7.5, 37°C, recombinant His-tagged enzyme) [Munier 2017]; 0.0026 mM for 3-(hydroxyamino)-3-oxopropyl phosphate (pH 7.5, 37°C, recombinant His-tagged enzyme) [Munier 2017]; 0.0000059 mM for [(3,4-dichlorophenyl)([2-[hydroxy(methyl)amino]-2-oxoethyl]sulfanyl)methyl]phosphonic acid (pH and temperature not specified in the publication) [Kesharwani 2021]; 0.000008 mM for fosmidomycin (pH and temperature not specified in the publication) [Kesharwani 2021]; 0.00003 mM for FR-900098 (pH and temperature not specified in the publication) [Kesharwani 2021]; 0.000048 mM for [4-[hydroxy(methyl)amino]-4-oxobutyl]phosphonic acid (pH and temperature not specified in the publication) [Kesharwani 2021]; 0.000059 mM for [1-(3,4-dichlorophenyl)-3-[formyl(hydroxy)amino]propyl]phosphonic acid (pH and temperature not specified in the publication) [Kesharwani 2021]; 0.000077 mM for 2-[acetyl(hydroxy)amino]ethyl phosphate (pH and temperature not specified in the publication) [Kesharwani 2021]; 0.000087 mM for ([[acetyl(hydroxy)amino]methoxy]methyl)phosphonic acid (pH and temperature not specified in the publication) [Kesharwani 2021]; 0.000119 mM for [3-[acetyl(hydroxy)amino]-1-(3,4-dichlorophenyl)propyl]phosphonic acid (pH and temperature not specified in the publication) [Kesharwani 2021]; 0.00017 mM for [4-(hydroxyamino)-4-oxobutyl]phosphonic acid (pH and temperature not specified in the publication) [Kesharwani 2021]; 0.000342 mM for 2-[formyl(hydroxy)amino]ethyl phosphate (pH and temperature not specified in the publication) [Kesharwani 2021]; 0.00084 mM for [(5-phenylpyridin-2-yl)methyl]phosphonic acid (pH and temperature not specified in the publication) [Kesharwani 2021]; 0.0011 mM for ([[formyl(hydroxy)amino]methoxy]methyl)phosphonic acid (pH and temperature not specified in the publication) [Kesharwani 2021]; 0.0014 mM for 1-hydroxy-5-phenylpyridin-2(1H)-one (pH and temperature not specified in the publication) [Kesharwani 2021]; 0.003 mM for (2-[[hydroxy(methyl)carbamoyl]oxy]ethyl)phosphonic acid (above, pH and temperature not specified in the publication) [Kesharwani 2021]
IC50 in Escherichia coli: 0.003 mM for [2-[(hydroxycarbamoyl)oxy]ethyl]phosphonic acid (above, pH and temperature not specified in the publication) [Kesharwani 2021]; 0.004 mM for [[(isoquinolin-1-yl)amino]methylene]bis(phosphonic acid) (pH and temperature not specified in the publication) [Kesharwani 2021]; 0.0159 mM for [(quinolin-2-yl)methyl]phosphonic acid (pH and temperature not specified in the publication) [Kesharwani 2021]; 0.0224 mM for 4-benzylbenzene-1,2-diol (pH and temperature not specified in the publication) [Kesharwani 2021]; 0.025 mM for 5-[hydroxy(methyl)amino]-5-oxopentanoic acid (pH and temperature not specified in the publication) [Kesharwani 2021]; 0.0447 mM for [1,1'-biphenyl]-3,4-diol (pH and temperature not specified in the publication) [Kesharwani 2021]; 0.408 mM for diethyl (2-[[(furan-2-yl)methyl]amino]-2-oxoethyl)phosphonate (pH and temperature not specified in the publication) [Kesharwani 2021]; 0.472 mM for diethyl [2-oxo-2-[(pyridin-2-yl)amino]ethyl]phosphonate (pH and temperature not specified in the publication) [Kesharwani 2021]; 0.73 mM for diethyl [2-oxo-2-[(1,3-thiazol-2-yl)amino]ethyl]phosphonate (pH and temperature not specified in the publication) [Kesharwani 2021]; 0.93 mM for [4-(methoxyamino)-4-oxobutyl]phosphonic acid (pH and temperature not specified in the publication) [Kesharwani 2021]; 1 mM for (4-hydrazinyl-4-oxobutyl)phosphonic acid (pH and temperature not specified in the publication) [Kesharwani 2021]; 1.2 mM for [2-(2,3-dihydroxyphenyl)ethyl]phosphonic acid (pH and temperature not specified in the publication) [Kesharwani 2021]; 3.8 mM for [4-[methoxy(methyl)amino]-4-oxobutyl]phosphonic acid (pH and temperature not specified in the publication) [Kesharwani 2021]
KM in Escherichia coli: 0.007 mM for NADPH (with 1 mM MnCl2) [Kuzuyama 2000]; 0.009 mM for NADPH (with 1 mM CoCl2) [Kuzuyama 2000]; 0.02 mM for NADPH (with 1 mM MgCl2) [Kuzuyama 2000]; 0.06 mM for 1-deoxy-D-xylulose 5-phosphate (with 1 mM CoCl2) [Kuzuyama 2000]; 0.099 mM for 1-deoxy-D-xylulose 5-phosphate (with 1 mM MgCl2) [Kuzuyama 2000]; 0.25 mM for 1-deoxy-D-xylulose 5-phosphate (with 1 mM MnCl2) [Kuzuyama 2000]; 0.073 mM for 1-deoxy-D-xylulose-5-phosphate (pH 7.7, presence of 1 mM MnCl2) [Hoeffler 2002]; 0.097 mM for 1-deoxy-D-xylulose-5-phosphate (pH 7.7, presence of 3 mM MgCl2) [Hoeffler 2002]; 0.158 mM for methyl-D-erythritol-4-phosphate (pH 7.7, presence of 3 mM MgCl2) [Hoeffler 2002]; 0.294 mM for methyl-D-erythritol-4-phosphate (pH 7.7, presence of 1 mM MnCl2) [Hoeffler 2002]; 0.061 mM for 1-deoxy-D-xylulose-5-phosphate [Wong 2004]; 0.1 mM for 1-fluoro-1-deoxy-D-xylulose-5-phosphate [Wong 2004]; steady-state and single-turnover kinetics, primary kinetic isotope effects, overview [Fox 2005a]; 0.0005 mM for NADPH (pH 7.6, 37°C, recombinant enzyme) [Fox 2005a, Fox 2005b]; 0.045 mM for 1-deoxy-D-xylulose 5-phosphate (pH 7.6, 37°C, recombinant enzyme) [Fox 2005a]; 0.227 mM for 1-fluoro-1-deoxy-D-xylulose 5-phosphate (pH 7.6, 37°C, recombinant enzyme) [Fox 2005a, Fox 2005b]; 0.05 mM for 1-deoxy-D-xylulose 5-phosphate (pH 7.6, 37°C, recombinant enzyme) [Fox 2005b]; 0.081 mM for 1-deoxy-D-xylulose 5-phosphate (pH 7.6, 37°C, recombinant His-tagged enzyme) [Walker 2005]; 0.0031 mM for 1-deoxy-D-xylulose 5-phosphate [Wong 2007]; 0.00423 mM for 4-[2H]-D-1-deoxyxylulose-5-phosphate [Wong 2007]; 0.00537 mM for 3-[2H]-D-1-deoxyxylulose-5-phosphate [Wong 2007]
kcat in Escherichia coli: 29 s-1 for 1-deoxy-D-xylulose 5-phosphate (pH 7.6, 37°C, recombinant enzyme) [Fox 2005a, Fox 2005b]; 37 s-1 for 1-fluoro-1-deoxy-D-xylulose 5-phosphate (pH 7.6, 37°C, recombinant enzyme) [Fox 2005a]; 38 s-1 for 1-deoxy-D-xylulose 5-phosphate (pH 7.6, 37°C, recombinant enzyme) [Fox 2005b]; 33 s-1 for 1-deoxy-D-xylulose 5-phosphate (pH 7.6, 37°C, recombinant His-tagged enzyme) [Walker 2005]
Function in Escherichia coli: metabolism (the 1-deoxy-D-xylulose-5-phosphate reductoisomerase is the second enzyme in the nonmevalonate isoprene biosynthesis pathway, catalyzing the reductive isomerization of 1-deoxy-D-xylulose-5-phosphate to 2-methyl-D-erythritol-4-phosphate for making isopentenyl diphosphate and dimethylallyl diphosphate) [Xue 2013]; metabolism (the enzyme is involved in the isoprenoid biosynthetic DOXP/MEP pathway) [Bodill 2013]; metabolism (1-deoxy-D-xylulose 5-phosphate reductoisomerase (DXR) is the first key enzyme in the MEP pathway for terpenoid biosynthesis) [Hui 2017]; physiological function (in many pathogenic bacteria, the enzymes of the 2-C-methyl-D-erythrirol 4-phosphate (MEP) pathway are involved in the biosynthesis of isopentenyl diphosphate and dimethylallyl diphosphate, the two universal and essential units for the biosynthesis of isoprenoids. The enzyme 1-deoxyxylulose 5-phosphate reductoisomerase (DXR) that catalyzes the transformation of 1-deoxy-D-xylulose 5-phosphate (DXP) to 2-C-methyl-D-erythritol 4-phosphate (MEP) via an isomerization and a NADPH-dependent reduction reaction) [Munier 2017]; metabolism (1-deoxy-D-xylulose-5-phosphate reductoisomerase (DXR) catalyzes the second step of the nonmevalonate (or MEP) pathway that functions in several organisms and plants for the synthesis of isoprenoids) [Kesharwani 2021]; physiological function (DXR is essential for the survival of multiple pathogenic bacteria/parasites) [Kesharwani 2021]; metabolism (rate-limiting enzyme in the 2-methyl-D-erythritol-4-phosphate (MEP) terpenoid biosynthetic pathway catalyzing the second step) [Yan 2019]
Variants in Escherichia coli: E231K (less than 0.24% wild type kcat) [Kuzuyama 2000]; G14D (mutant) [Kuzuyama 2000]; H153Q (increase of Km) [Kuzuyama 2000]; H209Q (increase of Km) [Kuzuyama 2000]; H257Q (increase of Km) [Kuzuyama 2000]; 2-C-methyl-D-erythritol 4-phosphate pathway gene-disrupted Escherichia coli mutants. DXR is functionally active in Escherichia coli mutant DYM1 [Sando 2008]
Subunits in Escherichia coli: tetramer (4 * 42000, SDS-PAGE) [Takahashi 1998]
Molecular weight in Escherichia coli: 42000 Da (4 * 42000, SDS-PAGE) [Takahashi 1998]; 150000 Da (gel filtration) [Takahashi 1998]
pH optimum in Escherichia coli: 7.5-8 [Takahashi 1998]; 7-8.5 [Kuzuyama 2000]; 7.6 (assay at) [Fox 2005a, Fox 2005b]; 8 (assay at) [Merckle 2005]; 7.5 (assay at) [Bodill 2013, Munier 2017]; 7 (assay at) [Hui 2017]; 7.4 (assay at) [Yan 2019]
Temperature optimum in Escherichia coli: 50-60 °C [Kuzuyama 2000]; 37 °C (assay at) [Fox 2005a, Merckle 2005, Fox 2005b, Bodill 2013, Hui 2017, Munier 2017]; 30 °C (assay at) [Yan 2019]
Temperature range in Escherichia coli: 40-60 °C [Kuzuyama 2000]
Thermal stability in Escherichia coli: 50 °C (not heat-stable above) [Kuzuyama 2000]
Storage in Escherichia coli: 4°C, 100 mM Tris-HCl pH 7.5, 1 month [Kuzuyama 2000]; -20°C [Giessmann 2008]
Crystal structure in Escherichia coli: in complex with inhibitor [(1-isoquinolinylamino)methylene]-1,1-bisphosphonate and in complex with inhibitor [[(5-chloro-2-pyridinyl)amino]methylene]-1,1-bisphosphonate [Yajima 2004]; selenomethionine labelled enzyme in ternary complex with the antimalarial compound fosmidomycin and NADPH [Mac Sweeney 2005]; in complex with Mg2+, NADPH, and inhibitor fosmidomycin. Protein exhibits a well-ordered conformation upon substrate binding. No electron density is observed for the nicotinamide-ribose portion of NADPH and the position of D149 anchoring Mg2+ is shifted by NADPH in the active site [Yajima 2007]; docking models for inhibitor (3-[hydroxy(5-oxohexanoyl)amino]propyl)phosphonic acid based on crystal structure in complex with fosmidomycin. Formation of a hydrogen bond between an appropriately placed carbonyl group in the acyl residue and the main-chain NH of M214 located in the flexible catalytic loop of the enzyme [Ortmann 2007]
Cloning in Escherichia coli: overexpression in Escherichia coli [Reuter 2002, Takahashi 1998, Kuzuyama 2000]; overexpression in strain BL21 as His-tagged enzyme [Fox 2005a]; into vector pMW118, expressed in Escherichia coli DYM1 transformant [Sando 2008]; dxr gene amplified and inserted into the pQE9 expression vector resulting in a protein with an amino-terminal His6-tag [Giessmann 2008]; recombinant expression of His-tagged enzyme [Bodill 2013]
Purification in Escherichia coli: of recombinant protein [Reuter 2002, Takahashi 1998, Kuzuyama 2000]; recombinant His-tagged enzyme from overexpressing strain BL21 by nickel affinity chromatography [Fox 2005a]; by immobilized metal affinity chromatography on a Co column, followed by anion exchange chromatography, gel filtration and ultrafiltration [Giessmann 2008]; recombinant His-tagged enzyme by nickkel affinity chromatography and gel filtration [Bodill 2013]
Application in Escherichia coli: drug development (Escherichia coli Dxr represents a valuable model enzyme for the screening for new antimalarial compounds, since work with the Plasmodium falciparum Dxr is associated with considerably high effort due to the instability of this enzyme and the low yield of the available recombinant expression system, no major differences in the IC50 between Escherichia coli Dxr and Plasmodium falciparum Dxr) [Giessmann 2008]; drug development (enzyme DXR is a validated antimicrobial target) [Hui 2017]; drug development (the enzyme from Escherichia coli is a valuable target for the development of antimicrobial compounds) [Munier 2017]; drug development (enzyme DXR is an antimicrobial target) [Kesharwani 2021]; the enzyme is a target for development of antibacterial drugs, determination of the antimicrobial activities of various essential oils against different microbials [Yan 2019]
Names used in Escherichia coli: DOXP reductoisomerase [Reuter 2002, Perruchon 2008]; 2-C-methyl-D-erythritol 4-phosphate synthase [Fox 2005a]; MEP synthase [Fox 2005a, Fox 2005b, Walker 2005]; DXR [Merckle 2005, Sando 2008, Giessmann 2008, Perruchon 2008, Lauw 2008, Xue 2013, Bodill 2013, Li 2013, Hui 2017, Munier 2017, Kesharwani 2021, Yan 2019]; methylerythritol phosphate synthase [Fox 2005b, Walker 2005]; deoxyxylulosephosphate reductoisomerase [Perruchon 2008]; 2C-methyl-D-erythritol-4-phosphate synthase [Lauw 2008]; IspC [Lauw 2008]; 1-deoxyxylulose-5-phosphate reductoisomerase [Xue 2013]; 1-deoxy-D-xylulose-5-phosphate reductoisomerase [Bodill 2013]; DOXP-reductoisomerase [Bodill 2013]; 1-deoxy-D-xylulose 5-phosphate reductoisomerase [Hui 2017, Kesharwani 2021]; 1-deoxyxylulose 5-phosphate reductoisomerase [Munier 2017]; EcDXR [Kesharwani 2021]

Protein in Mycobacterium tuberculosis: recombinant enzyme [Argyrou 2004]; gene Rv2870c [Henriksson 2006, Humnabadkar 2011]; gene ispC [Dhiman 2005]; dxr (P9WNS1) [Henriksson 2007, Andaloussi 2011, Kholodar 2014, Haymond 2018, Kesharwani 2021]; studied in [Lauw 2008, Liu 2012, Kholodar 2013, San Jose 2013]
Reaction and mechanism in Mycobacterium tuberculosis: 2-C-methyl-D-erythritol 4-phosphate + NADP+ = 1-deoxy-D-xylulose 5-phosphate + NADPH + H+ (steady-state random mechanism) [Argyrou 2004]; 2-C-methyl-D-erythritol 4-phosphate + NADP+ = 1-deoxy-D-xylulose 5-phosphate + NADPH + H+ (active site structure) [Henriksson 2006]; 2-C-methyl-D-erythritol 4-phosphate + NADP+ = 1-deoxy-D-xylulose 5-phosphate + NADPH + H+ (random substrate binding and ordered release of NADP+ followed by partially rate-limiting release of 2-C-methyl-D-erythritol 4-phosphate, transient generation of MtDXR-NADPH-MEP ternary complex, kinetic analysis and modeling, overview) [Liu 2012]; 2-C-methyl-D-erythritol 4-phosphate + NADP+ = 1-deoxy-D-xylulose 5-phosphate + NADPH + H+ (random ordered mechanism, though binding of NADPH first is preferential at 0.2 mM due to its low Km. Conformational equilibrium between a predominant, inactive open form and a minor, active closed form of the unliganded enzyme, overview) [Kholodar 2013]
Natural substrates and products in Mycobacterium tuberculosis: 1-deoxy-D-xylulose 5-phosphate + NADPH + H+ -> 2-C-methyl-D-erythritol 4-phosphate + NADP+ (second step of the deoxyxylulose 5-phosphate/methylerythritol 4-phosphate pathway with end product isopentenylphosphate) [Henriksson 2006]; 1-deoxy-D-xylulose 5-phosphate + NADPH + H+ <=> 2-C-methyl-D-erythritol 4-phosphate + NADP+ (first committed step in the mevalonate-independent isopentenyl diphosphate biosynthetic pathway, overview) [Dhiman 2005]; 1-deoxy-D-xylulose 5-phosphate + NADPH + H+ -> 2-C-methyl-D-erythritol 4-phosphate + NADP+ [Liu 2012, Kholodar 2013, Humnabadkar 2011, Andaloussi 2011, Haymond 2018, Kesharwani 2021]
Substrates and products in Mycobacterium tuberculosis: 1-deoxy-D-xylulose-5-phosphate + NADH <=> methyl-D-erythritol-4-phosphate + NAD+ [Argyrou 2004]; 1-deoxy-D-xylulose-5-phosphate + NADPH <=> methyl-D-erythritol-4-phosphate + NADP+ [Argyrou 2004]; methyl-D-erythritol-4-phosphate + NADP+ <=> 1-deoxy-D-xylulose-5-phosphate + NADPH [Argyrou 2004]; 1-deoxy-D-xylulose 5-phosphate + NADPH + H+ -> 2-C-methyl-D-erythritol 4-phosphate + NADP+ [Henriksson 2006, Kholodar 2014]; 1-deoxy-D-xylulose 5-phosphate + NADPH + H+ <=> 2-C-methyl-D-erythritol 4-phosphate + NADP+ (the forward direction is preferred) [Dhiman 2005]; 2C-methyl-D-erythritol 4-phosphate + 2C-methyl-D-erythritol 4-phosphate + NADP+ <=> ? + NADPH (in reaction mixtures containing 0.15-0.25 mM IspC from Escherichia coli, Mycobacterium tuberculosis or Arabidopsis thaliana, the reversible reaction can be followed over thousands of reaction cycles. No fragment exchange, and the frequency of exchange, if any, is less than 5 p.p.m. per catalytic cycle) [Lauw 2008]; 2C-methyl-D-erythritol 4-phosphate + hydroxyacetone + NADP+ -> ? + NADPH (reaction mixtures containing 0.23-0.25 mM IspC from Escherichia coli, Mycobacterium tuberculosis or Arabidopsis thaliana) [Lauw 2008]; glycolaldehyde phosphate + hydroxyacetone + NADPH -> ? + NADP+ (reaction mixtures containing 0.21-0.34 mM IspC from Escherichia coli, Mycobacterium tuberculosis or Arabidopsis thaliana) [Lauw 2008]; IspC does not catalyze the isomerisation of 1-deoxy-D-xylulose 5-phosphate to give 1-deoxy-L-ribulose 5-phosphate. Active site of IspC is located close to the surface, a flexible loop at the active site (amino acids 206-216) is able to fold into at least three different conformations [Lauw 2008]; 1-deoxy-D-xylulose 5-phosphate + NADPH + H+ -> 2-C-methyl-D-erythritol 4-phosphate + NADP+ (NADPH and 2-C-methyl-D-erythritol 4-phosphate bind to the free enzyme and the two bind together to generate a nonproductive ternary complex) [Liu 2012]; 1-deoxy-L-erythrulose + NADPH + H+ -> ? + NADP+ (reaction of the truncated substrate 1-deoxy-L-erythrulose in the presence and absence of phosphite dianion, overview) [Kholodar 2013]; development and evaluation of a high-throughput screening assay for simultaneous selection of inhibitors of the enzyme, overview [Humnabadkar 2011]
Cofactors in Mycobacterium tuberculosis: NAD+ [Argyrou 2004]; NADH [Argyrou 2004]; NADP+ [Argyrou 2004, Dhiman 2005, Lauw 2008, Haymond 2018, Kesharwani 2021]; NADPH [Argyrou 2004, Henriksson 2006, Dhiman 2005, Lauw 2008, Liu 2012, Kholodar 2013, Humnabadkar 2011, Andaloussi 2011, Haymond 2018, Kesharwani 2021]
Metals and ions in Mycobacterium tuberculosis: Co2+ (required, Km-value 0.0012 mM) [Argyrou 2004]; Mg2+ (can partly substitute for Co2+, Km-value 1.2 mM) [Argyrou 2004]; Mn2+ (can poorly replace for Co2+, Km-value 2.4 mM) [Argyrou 2004]; Mn2+ (required) [Henriksson 2006]; Mg2+ (absolutely dependent on, optimal at 4 mM) [Dhiman 2005]; Mn2+, Ca2+, Co2+, Zn2+, and Fe2+ ions are unable to support activity [Dhiman 2005]; Mg2+ (required) [Liu 2012, Andaloussi 2011, Haymond 2018]; Mg2+ (activates) [Kholodar 2013]; phosphite dianion (activation by phosphite dianion) [Kholodar 2013]; Co2+ (can partially substitute for Mg2+ or Mn2+) [Humnabadkar 2011]; Mg2+ (the enzyme essentially requires Mg2+ or Mn2+) [Humnabadkar 2011]; Mn2+ (the enzyme essentially requires Mg2+ or Mn2+) [Humnabadkar 2011]; Mg2+ (active site divalent metal ion) [Kesharwani 2021]; Mn2+ (active site divalent metal ion) [Kesharwani 2021]
Inhibitors (-) in Mycobacterium tuberculosis: fosmidomycin [Henriksson 2006, Henriksson 2007, Humnabadkar 2011, Andaloussi 2011, Kholodar 2014, Haymond 2018]; 1-deoxy-D-xylulose 5-phosphate (substrate inhibition) [Dhiman 2005]; EDTA (complete inhibition at 5 mM) [Dhiman 2005]; fosmidomycin (IC50: 310 nM for the forward reaction, 0.0027 mM for the reverse reaction, Gram positive bacteria, including Mycobacterium tuberculosis, are resistant against the antibiotic fosmidomycin, which is an inhibitor of the enzyme from most gram-negative bacteria and other organisms) [Dhiman 2005]; no substrate inhibition by 2-C-methyl-D-erythritol 4-phosphate, NADPH or NADP+ [Dhiman 2005]; NADP+ (product inhibition) [Liu 2012]; development and evaluation of a high-throughput screening spectrometric assay, measuring Dxr activity of Dxr coupled with 1-deoxy-D-xylulose-5-phosphate synthase, Dxs, activity, for simultaneous selection of inhibitors of the enzyme, overview [Humnabadkar 2011]; (3-(N-hydroxyacetamido)-1-phenyl)propylphosphonic acid (92% inhibition at 0.1 mM) [Andaloussi 2011]; 3-(N-hydroxyacetamido)-1-(3,4-dichlorophenyl)propylphosphonic acid [Andaloussi 2011]; 3-(N-hydroxyformamido)-1-(2-bromophenyl)propylphosphonic acid (93% inhibition at 0.1 mM) [Andaloussi 2011]; 3-(N-hydroxyformamido)-1-(3,4-dichlorophenyl)propylphosphonic acid [Andaloussi 2011]; diethyl (1-(3,4-dichlorophenyl)-3-(N-hydroxyacetamido)propyl)phosphonate [Andaloussi 2011]; diethyl (1-(3,4-dichlorophenyl)-3-(N-hydroxyformamido)propyl)phosphonate [Andaloussi 2011]; ethyl hydrogen [1-(3,4-dichlorophenyl)-3-[formyl(hydroxy)amino]propyl]phosphonate [Andaloussi 2011]; ethyl hydrogen [3-[acetyl(hydroxy)amino]-1-(3,4-dichlorophenyl)propyl]phosphonate [Andaloussi 2011]; ethyl hydrogen [3-[acetyl(hydroxy)amino]-1-[2-(pyridin-3-yl)phenyl]propyl]phosphonate (20% inhibition at 0.1 mM) [Andaloussi 2011]; FR900098 [Andaloussi 2011]; design, synthesis, and X-ray crystallographic studies of alpha-aryl 3,4-dichlorophenyl-substituted fosmidomycin analogues as enzyme inhibitors. The introduction of a 3,4-dichlorophenyl group in the Calpha-position relative to the phosphonate group produces analogues that have a higher in vitro antimalarial activity than fosmidomycin [Andaloussi 2011]; N-hydroxy-N-[2-(3-hydroxy-3-oxido-3,4-dihydro-1H-2,3-benzoxaphosphinin-4-yl)ethyl]acetamide (12% inhibition at 0.1 mM) [Andaloussi 2011]; [3-[acetyl(hydroxy)amino]-1-(2-bromophenyl)propyl]phosphonic acid (38% inhibition at 0.1 mM) [Andaloussi 2011]

References:
[Reuter 2002] Reuter, K.; Sanderbrand, S.; Jomaa, H.; Wiesner, J.; Steinbrecher, I.; Beck, E.; Hintz, M.; Klebe, G.; Stubbs, M.T. Crystal structure of 1-deoxy-D-xylulose-5-phosphate reductoisomerase, a crucial enzyme in the non-mevalonate pathway of isoprenoid biosynthesis (2002), J. Biol. Chem., 277, 5378-5384.
[Takahashi 1998] Takahashi, S.; Kuzuyama, T.; Watanabe, H.; Seto, H. A 1-deoxy-D-xylulose 5-phosphate reductoisomerase catalyzing the formation of 2-C-methyl-D-erythritol 4-phosphate in an alternative nonmevalonate pathway for terpenoid biosynthesis (1998), Proc. Natl. Acad. Sci. USA, 95, 9879-9884.
[Kuzuyama 2000] Kuzuyama, T.; Takahashi, S.; Takagi, M.; Seto, H. Characterization of 1-deoxy-D-xylulose 5-phosphate reductoisomerase, an enzyme involved in isopentenyl diphosphate biosynthesis, and identification of its catalytic amino acid residues (2000), J. Biol. Chem., 275, 19928-19932.
[Argyrou 2004] Argyrou, A.; Blanchard, J.S. Kinetic and chemical mechanism of Mycobacterium tuberculosis 1-deoxy-D-xylulose-5-phosphate isomeroreductase (2004), Biochemistry, 43, 4375-4384.
[Hoeffler 2002] Hoeffler, J.F.; Tritsch, D.; Grosdemange-Billiard, C.; Rohmer, M. Isoprenoid biosynthesis via the methylerythritol phosphate pathway. Mechanistic investigations of the 1-deoxy-D-xylulose 5-phosphate reductoisomerase (2002), Eur. J. Biochem., 269, 4446-4457.
[Yajima 2004] Yajima, S.; Hara, K.; Sanders, J.M.; Yin, F.; Ohsawa, K.; Wiesner, J.; Jomaa, H.; Oldfield, E. Crystallographic structures of two bisphosphonate:1-deoxyxylulose-5-phosphate reductoisomerase complexes (2004), J. Am. Chem. Soc., 126, 10824-10825.
[Mac Sweeney 2005] Mac Sweeney, A.; Lange, R.; Fernandes, R.P.; Schulz, H.; Dale, G.E.; Douangamath, A.; Proteau, P.J.; Oefner, C. The crystal structure of E. coli 1-deoxy-D-xylulose-5-phosphate reductoisomerase in a ternary complex with the antimalarial compound fosmidomycin and NADPH reveals a tight-binding closed enzyme conformation (2005), J. Mol. Biol., 345, 115-127.
[Wong 2004] Wong, A.; Munos, J.W.; Devasthali, V.; Johnson, K.A.; Liu, H.W. Study of 1-deoxy-D-xylulose-5-phosphate reductoisomerase: synthesis and evaluation of fluorinated substrate analogues (2004), Org. Lett., 6, 3625-3628.
[Henriksson 2006] Henriksson, L.M.; Bjoerkelid, C.; Mowbray, S.L.; Unge, T. The 1.9 A resolution structure of Mycobacterium tuberculosis 1-deoxy-D-xylulose 5-phosphate reductoisomerase, a potential drug target (2006), Acta Crystallogr. Sect. D, D62, 807-813.
[Fox 2005a] Fox, D.T.; Poulter, C.D. Mechanistic studies with 2-C-methyl-D-erythritol 4-phosphate synthase from Escherichia coli (2005), Biochemistry, 44, 8360-8368.
[Merckle 2005] Merckle, L.; de Andres-Gomez, A.; Dick, B.; Cox, R.J.; Godfrey, C.R. A fragment-based approach to understanding inhibition of 1-deoxy-D-xylulose-5-phosphate reductoisomerase (2005), Chembiochem, 6, 1866-1874.
[Dhiman 2005] Dhiman, R.K.; Schaeffer, M.L.; Bailey, A.M.; Testa, C.A.; Scherman, H.; Crick, D.C. 1-Deoxy-D-xylulose 5-phosphate reductoisomerase (IspC) from Mycobacterium tuberculosis: towards understanding mycobacterial resistance to fosmidomycin (2005), J. Bacteriol., 187, 8395-8402.
[Fox 2005b] Fox, D.T.; Poulter, C.D. Synthesis and evaluation of 1-deoxy-D-xylulose 5-phosphoric acid analogues as alternate substrates for methylerythritol phosphate synthase (2005), J. Org. Chem., 70, 1978-1985.
[Walker 2005] Walker, J.R.; Poulter, C.D. Synthesis and evaluation of 1-deoxy-D-xylulose 5-phosphate analogues as chelation-based inhibitors of methylerythritol phosphate synthase (2005), J. Org. Chem., 70, 9955-9959.
[Yajima 2007] Yajima, S.; Hara, K.; Iino, D.; Sasaki, Y.; Kuzuyama, T.; Ohsawa, K.; Seto, H. Structure of 1-deoxy-D-xylulose 5-phosphate reductoisomerase in a quaternary complex with a magnesium ion, NADPH and the antimalarial drug fosmidomycin (2007), Acta Crystallogr. Sect. F, F63, 466-470.
[Wong 2007] Wong, U.; Cox, R.J. The chemical mechanism of D-1-deoxyxylulose-5-phosphate reductoisomerase from Escherichia coli (2007), Angew. Chem. Int. Ed. Engl., 46, 4926-4929.
[Ortmann 2007] Ortmann, R.; Wiesner, J.; Silber, K.; Klebe, G.; Jomaa, H.; Schlitzer, M. Novel deoxyxylulosephosphate-reductoisomerase inhibitors: fosmidomycin derivatives with spacious acyl residues (2007), Arch. Pharm., 340, 483-490.
[Henriksson 2007] Henriksson, L.M.; Unge, T.; Carlsson, J.; Aqvist, J.; Mowbray, S.L.; Jones, T.A. Structures of Mycobacterium tuberculosis 1-deoxy-D-xylulose-5-phosphate reductoisomerase provide new insights into catalysis (2007), J. Biol. Chem., 282, 19905-19916.
[Sando 2008] Sando, T.; Takeno, S.; Watanabe, N.; Okumoto, H.; Kuzuyama, T.; Yamashita, A.; Hattori, M.; Ogasawara, N.; Fukusaki, E.; Kobayashi, A. Cloning and characterization of the 2-C-methyl-D-erythritol 4-phosphate (MEP) pathway genes of a natural-rubber producing plant, Hevea brasiliensis (2008), Biosci. Biotechnol. Biochem., 72, 2903-2917.
[Giessmann 2008] Giessmann, D.; Heidler, P.; Haemers, T.; Van Calenbergh, S.; Reichenberg, A.; Jomaa, H.; Weidemeyer, C.; Sanderbrand, S.; Wiesner, J.; Link, A. Towards new antimalarial drugs: synthesis of non-hydrolyzable phosphate mimics as feed for a predictive QSAR study on 1-deoxy-D-xylulose-5-phosphate reductoisomerase inhibitors (2008), Chem. Biodivers., 5, 643-656.
[Perruchon 2008] Perruchon, J.; Ortmann, R.; Altenkaemper, M.; Silber, K.; Wiesner, J.; Jomaa, H.; Klebe, G.; Schlitzer, M. Studies addressing the importance of charge in the binding of fosmidomycin-like molecules to deoxyxylulosephosphate reductoisomerase (2008), ChemMedChem, 3, 1232-1241.
[Lauw 2008] Lauw, S.; Illarionova, V.; Bacher, A.; Rohdich, F.; Eisenreich, W. Biosynthesis of isoprenoids: studies on the mechanism of 2C-methyl-D-erythritol-4-phosphate synthase (2008), FEBS J., 275, 4060-4073.
[Xue 2013] Xue, J.; Diao, J.; Cai, G.; Deng, L.; Zheng, B.; Yao, Y.; Song, Y. Antimalarial and structural studies of pyridine-containing inhibitors of 1-deoxyxylulose-5-phosphate reductoisomerase (2013), ACS Med. Chem. Lett., 4, 278-282.
[Liu 2012] Liu, J.; Murkin, A.S. Pre-steady-state kinetic analysis of 1-deoxy-D-xylulose-5-phosphate reductoisomerase from Mycobacterium tuberculosis reveals partially rate-limiting product release by parallel pathways (2012), Biochemistry, 51, 5307-5319.
[Kholodar 2013] Kholodar, S.A.; Murkin, A.S. DXP reductoisomerase: reaction of the substrate in pieces reveals a catalytic role for the nonreacting phosphodianion group (2013), Biochemistry, 52, 2302-2308.
[Bodill 2013] Bodill, T.; Conibear, A.C.; Mutorwa, M.K.; Goble, J.L.; Blatch, G.L.; Lobb, K.A.; Klein, R.; Kaye, P.T. Exploring DOXP-reductoisomerase binding limits using phosphonated N-aryl and N-heteroarylcarboxamides as DXR inhibitors (2013), Bioorg. Med. Chem., 21, 4332-4341.
[Humnabadkar 2011] Humnabadkar, V.; Jha, R.K.; Ghatnekar, N.; De Sousa, S.M. A high-throughput screening assay for simultaneous selection of inhibitors of Mycobacterium tuberculosis 1-deoxy-D-xylulose-5-phosphate synthase (Dxs) or 1-deoxy-D-xylulose 5-phosphate reductoisomerase (Dxr) (2011), J. Biomol. Screen., 16, 303-312.
[Andaloussi 2011] Andaloussi, M.; Henriksson, L.M.; Wieckowska, A.; Lindh, M.; Bjoerkelid, C.; Larsson, A.M.; Suresh, S.; Iyer, H.; Srinivasa, B.R.; Bergfors, T.; Unge, T.; Mowbray, S.L.; Larhed, M.; Jones, T.A.; Karlen, A. Design, synthesis, and X-ray crystallographic studies of alpha-aryl substituted fosmidomycin analogues as inhibitors of Mycobacterium tuberculosis 1-deoxy-D-xylulose 5-phosphate reductoisomerase (2011), J. Med. Chem., 54, 4964-4976.
[Kholodar 2014] Kholodar, S.A.; Tombline, G.; Liu, J.; Tan, Z.; Allen, C.L.; Gulick, A.M.; Murkin, A.S. Alteration of the flexible loop in 1-deoxy-D-xylulose-5-phosphate reductoisomerase boosts enthalpy-driven inhibition by fosmidomycin (2014), Biochemistry, 53, 3423-3431.
[Zingle 2014] Zingle, C.; Tritsch, D.; Grosdemange-Billiard, C.; Rohmer, M. Catechol-rhodanine derivatives: Specific and promiscuous inhibitors of Escherichia coli deoxyxylulose phosphate reductoisomerase (DXR) (2014), Bioorg. Med. Chem., 22, 3713-3719.
[Li 2013] Li, H.; Tian, J.; Sun, W.; Qin, W.; Gao, W.Y. Mechanistic insights into 1-deoxy-D-xylulose 5-phosphate reductoisomerase, a key enzyme of the MEP terpenoid biosynthetic pathway (2013), FEBS J., 280, 5896-5905.
[San Jose 2013] San Jose, G.; Jackson, E.R.; Uh, E.; Johny, C.; Haymond, A.; Lundberg, L.; Pinkham, C.; Kehn-Hall, K.; Boshoff, H.I.; Couch, R.D.; Dowd, C.S. Design of potential bisubstrate inhibitors against Mycobacterium tuberculosis (Mtb) 1-deoxy-D-xylulose 5-phosphate reductoisomerase (Dxr) - evidence of a novel binding mode (2013), MedChemComm, 4, 1099-1104.
[Haymond 2018] Haymond, A.; Dowdy, T.; Johny, C.; Johnson, C.; Ball, H.; Dailey, A.; Schweibenz, B.; Villarroel, K.; Young, R.; Mantooth, C.J.; Patel, T.; Bases, J.; Dowd, C.S.; Couch, R.D. A high-throughput screening campaign to identify inhibitors of DXP reductoisomerase (IspC) and MEP cytidylyltransferase (IspD) (2018), Anal. Biochem., 542, 63-75 .
[Hui 2017] Hui, X.; Hua, S.H.; Wu, Q.Q.; Li, H.; Gao, W.Y. Antimicrobial mechanism of epigallocatechin gallate and gallocatechin gallate they target 1-deoxy-D-xylulose 5-phosphate reductoisomerase, the key enzyme of the MEP terpenoid biosynthetic pathway (2017), Arch. Biochem. Biophys., 622, 1-8 .
[Munier 2017] Munier, M.; Tritsch, D.; Krebs, F.; Esque, J.; Hemmerlin, A.; Rohmer, M.; Stote, R.; Grosdemange-Billiard, C. Synthesis and biological evaluation of phosphate isosters of fosmidomycin and analogs as inhibitors of Escherichia coli and Mycobacterium smegmatis 1-deoxyxylulose 5-phosphate reductoisomerases (2017), Bioorg. Med. Chem., 25, 684-689 .
[Kesharwani 2021] Kesharwani, S.; Sundriyal, S. Non-hydroxamate inhibitors of 1-deoxy-D-xylulose 5-phosphate reductoisomerase (DXR) a critical review and future perspective (2021), Eur. J. Med. Chem., 213, 113055 .
[Yan 2019] Yan, G.; Zhu, B.R.; Tian, F.L.; Hui, X.; Li, H.; Li, Y.M.; Gao, W.Y. Inhibitory activity of plant essential oils against E. coli 1-deoxy-D-xylulose-5-phosphate reductoisomerase (2019), Molecules, 24, 2518 .